Riboflavin biosynthesis in Alkalilimnicola ehrlichii (strain ATCC BAA-1101 / DSM 17681 / MLHE-1)

Class: Cofactor biosynthesis

Sub-pathway: riboflavin from 2-hydroxy-3-oxobutyl phosphate and 5-amino-6-(D-ribitylamino)uracil
Step 1 of 2: 6,7-dimethyl-8-ribityllumazine synthase, gene ribH (Mlg_0378), UniProt Q0ABQ4, EC 2.5.1.78
  (2S)-2-hydroxy-3-oxobutyl phosphate + 5-amino-6-(D-ribitylamino)uracil = 6,7-dimethyl-8-(1-D-ribityl)lumazine + phosphate + 2 H2O + H(+) [RHEA:26152]
  Function: Catalyzes the formation of 6,7-dimethyl-8-ribityllumazine by condensation of 5-amino-6-(D-ribitylamino)uracil with 3,4-dihydroxy-2-butanone 4-phosphate. This is the penultimate step in the biosynthesis of riboflavin.
  Evidence for the pathway: by sequence model
